EC 2.4.1.19: cyclomaltodextrin glucanotransferase (BRENDA) (part 9 of 18)
Reaction: Cyclizes part of a (1->4)-alpha-D-glucan chain by formation of a (1->4)-alpha-D-glucosidic bond

kcat (continued):
- 35 s-1 for starch (pH 6.0, 60°C, beta-cyclization activity, mutant F283L); Niallia circulans [Kelly 2008b]
- 358 s-1 for maltodextrin (mutant enzyme L600R, at pH 6.5 and 50°C); Niallia circulans [Chen 2018]
- 371 s-1 for maltodextrin (mutant enzyme D577G, at pH 6.5 and 50°C); Niallia circulans [Li 2016a, Li 2016b]
- 4.07 s-1 for 3-ketobutylidene-beta-2-chloro-4-nitrophenylmaltopentaoside (strain 1011, acceptor glucose, wild-type); Bacillus sp. (in: Bacteria) [Nakamura 1994]
- 403 s-1 for maltodextrin (wild type enzyme, at pH 6.5 and 50°C); Niallia circulans [Li 2016a, Li 2016b]
- 406 s-1 for maltodextrin (mutant enzyme D577A, at pH 6.5 and 50°C); Niallia circulans [Li 2016a, Li 2016b]
- 467 s-1 for maltodextrin (mutant enzyme D577V, at pH 6.5 and 50°C); Niallia circulans [Li 2016a, Li 2016b]
- 48 s-1 for starch (pH 6.0, 60°C, beta-cyclization activity, mutant A230V/H140Q); Niallia circulans [Kelly 2008b]
- 5.55 s-1 for 3-ketobutylidene-beta-2-chloro-4-nitrophenylmaltopentaoside (strain 1011, acceptor maltose, mutant F183L); Bacillus sp. (in: Bacteria) [Nakamura 1994]
- 513 s-1 for maltodextrin (mutant enzyme D577I, at pH 6.5 and 50°C); Niallia circulans [Li 2016a, Li 2016b]
- 558 s-1 for 4,6-O-ethylidene-4-nitrophenyl alpha-D-maltoheptaoside (pH 6.0, 60°C, mutant S77P); Thermoanaerobacterium thermosulfurigenes [Kelly 2008a]
- 558 s-1 for maltose (pH 6.0, 60°C, mutant S77P); Thermoanaerobacterium thermosulfurigenes [Kelly 2008a]
- 583 s-1 for maltodextrin (mutant enzyme D577L, at pH 6.5 and 50°C); Niallia circulans [Li 2016a, Li 2016b]
- 644 s-1 for 4,6-O-ethylidene-4-nitrophenyl alpha-D-maltoheptaoside (pH 6.0, 60°C, mutant W239R); Thermoanaerobacterium thermosulfurigenes [Kelly 2008a]
- 644 s-1 for maltose (pH 6.0, 60°C, mutant W239R); Thermoanaerobacterium thermosulfurigenes [Kelly 2008a]
- 70 s-1 for soluble corn starch (wild type enzyme, at pH 6.0 and 60°C); Bacillus sp. N-227 [Wang 2017]
- 71.37 s-1 for soluble corn starch (mutant enzyme D355R, at pH 6.0 and 60°C); Bacillus sp. N-227 [Wang 2017]
- 72 s-1 for soluble corn starch (mutant enzyme R254F, at pH 6.0 and 60°C); Bacillus sp. N-227 [Wang 2017]
- 73.4 s-1 for soluble corn starch (mutant enzyme Y127F, at pH 6.0 and 60°C); Bacillus sp. N-227 [Wang 2017]
- 768 s-1 for maltodextrin (at pH 6.5 and 50°C); Niallia circulans, Paenibacillus macerans [Li 2016c]
- 79 s-1 for starch (pH 6.0, 60°C, beta-cyclization activity, mutant H140Q); Niallia circulans [Kelly 2008b]
- 803 s-1 for soluble potato starch (pH 6.4, 55°C, formation of beta-cyclodextrin); Niallia circulans [Gaston 2009]
- 9 s-1 for starch (pH 6.0, 60°C, beta-cyclization activity, mutant A230V); Niallia circulans [Kelly 2008b]

kcat/KM:
- kcat/Km value for wild-type is 1.82 mg/ml, pH 6.0, 60°C; Bacillus sp. (in: Bacteria) [Goh 2012a]
- 3.65 mM-1 s-1 for soluble corn starch (wild type enzyme, at pH 6.0 and 60°C); Bacillus sp. N-227 [Wang 2017]
- 4.04 mM-1 s-1 for soluble corn starch (mutant enzyme R254F, at pH 6.0 and 60°C); Bacillus sp. N-227 [Wang 2017]
- 4.1 mM-1 s-1 for soluble corn starch (mutant enzyme D355R, at pH 6.0 and 60°C); Bacillus sp. N-227 [Wang 2017]
- 4.8 mM-1 s-1 for soluble corn starch (mutant enzyme Y127F, at pH 6.0 and 60°C); Bacillus sp. N-227 [Wang 2017]
- 730 mM-1 s-1 for soluble potato starch (pH 6.4, 55°C, formation of beta-cyclodextrin); Niallia circulans [Gaston 2009]
- 950 mM-1 s-1 for cassava starch (pH 6.4, 55°C, formation of beta-cyclodextrin); Niallia circulans [Gaston 2009]

Specific activity:
- 332.5 units/mg, 1 unit is the amount of enzyme which decreases 10% of the absorbance at 700 nm per min; Bacillus autolyticus [Tomita 1993]
- Ha3-3-2/ATCC 39612, 45.000, 1 unit is the activity producing a 10% reduction in the intensity of the blue colour (700 nm) from a 10 min reaction at 50°C and pH 8.5; Bacillus sp. (in: Bacteria) [Nomoto 1986]
- No. 5 strain, 258 units, 1 unit is the amount of enzyme which gaves a linear increase of 1% transmission per min at 40°C; Bacillus sp. (in: Bacteria) [Kitahata 1974]
- comparison of alpha-, beta-and gamma-cyclization activity of wild-type and mutant enzymes, overview; Paenibacillus macerans [Li 2009a]
- enzyme activities in U/ml with different fermentation methods, overview; Bacillus sp. (in: Bacteria) [Lo 2009]
- fed-batch fermentation results in production of a CGTase activity up to 56 unit/ml with 65 g dry cells/l; Bacillus sp. (in: Bacteria) [Kuo 2009]
- specific activity after dissolution and dialysis 28 units/mg protein, 1 unit is the amount of enzyme which gives a linear increase of 1% transmission per minute at 40°C, immobilized enzyme 230-450 units/g solid; Paenibacillus macerans [Ivony 1983]
- strain C31, 6.623.4 units, 1 unit is the amount of enzyme which causes 10% reduction in the intensity of the blue colour of the starch-iodine complex; Niallia circulans [Pongsawasdi 1988]
- strain DF9, R-variation, 353 units, 1 unit is the amount which produces a difference of absorbance of 1.0 per minute; Niallia circulans [Ferrarotti 1996]
- strain DF9, S-variation, 388 units, 1 unit is the amount which produces a difference of absorbance of 1.0 per minute; Niallia circulans [Ferrarotti 1996]
- 0.01 µmol/min/mg (gamma-cyclodextrin, opening); Paenibacillus macerans [Akimaru 1991]
- 0.02 µmol/min/mg (beta-cyclodextrin, opening); Paenibacillus macerans [Akimaru 1991]
- 0.21 µmol/min/mg (crude enzyme, at pH 7.0 and 60°C); Alkalihalobacillus lehensis [Elbaz 2015]
- 0.5 µmol/min/mg (beta-cyclization); Klebsiella pneumoniae [Kelly 2009]
- 1.08 µmol/min/mg (synthesis of alpha-cyclodextrin, 60°C, pH 6.0); Bacillus sp. (in: Bacteria) [Goh 2012a]
- 1.1 µmol/min/mg (gamma-cyclization, wild-type enzyme); Paenibacillus macerans [Li 2009a]
- 1.24 µmol/min/mg (gamma-cyclodextrin, opening); Paenibacillus macerans [Akimaru 1991]
- 1.42 µmol/min/mg (alpha-cyclodextrin, opening); Paenibacillus macerans [Akimaru 1991]
- 1.7 µmol/min/mg (beta-cyclodextrin, opening); Weizmannia coagulans [Akimaru 1991]
- 1027 µmol/min/mg; Paenibacillus macerans [Akimaru 1991]
- 1200 µmol/min/mg; Paenibacillus illinoisensis [Doukyu 2003]
- 127 µmol/min/mg (beta-cyclization); Thermoanaerobacter sp. [Kelly 2009]
- 14.4 µmol/min/mg (beta-cyclodextrin-forming activity, recombinant wild-type enzyme); Paenibacillus macerans [Li 2009c]
- 14.83 µmol/min/mg (alpha-cyclodextrin, opening); Weizmannia coagulans [Akimaru 1991]
- 1400 µmol/min/mg; Thermococcus sp. [Tachibana 1999]
- 142 µmol/min/mg (mutant enzyme H59Q, cyclization activity); Cytobacillus firmus [Lee 2003]
- 15.5 µmol/min/mg (maltotriose, disproportionation); Weizmannia coagulans [Akimaru 1991]
- 1650 µmol/min/mg (ATCC 21783); Niallia circulans [Maekelae 1988]
- 183.8 µmol/min/mg (E 192, cyclodextrin synthesis); Niallia circulans [Bovetto 1992a]
- 190.4 µmol/min/mg (alpha-cyclization, wild-type enzyme); Paenibacillus macerans [Li 2009a]
- 198.6 µmol/min/mg (disproportionation activity, purified enzyme); Lysinibacillus sphaericus [Moriwaki 2009]
- 2.4 µmol/min/mg (maltotriose, disproportionation); Paenibacillus macerans [Akimaru 1991]
- 203.1 µmol/min/mg (alpha-cyclodextrin, coupling); Weizmannia coagulans [Akimaru 1991]
- 205 µmol/min/mg (purified enzyme); Bacillus sp. (in: Bacteria) [Jung 2007]
- 21.7 µmol/min/mg (beta-cyclodextrin-forming activity, recombinant mutant K47R); Paenibacillus macerans [Li 2009c]
- 216 µmol/min/mg (synthesis of beta-cyclodextrin, 60°C, pH 6.0); Bacillus sp. (in: Bacteria) [Goh 2012a]
- 226 µmol/min/mg (wild-type enzym, cyclization activity); Cytobacillus firmus [Lee 2003]
- 2268 µmol/min/mg (glycosyltransferase gene fused with thioredoxin, hexa-histidine and S-protein at the N-terminus and a proline-rich peptide at the C-terminus, pH 6.0, 40°C); Paenibacillus sp. [Kaulpiboon 2010b]
- 23 µmol/min/mg (beta-cyclization); Thermococcus sp. [Kelly 2009]
- 23.3 µmol/min/mg (purified native enzyme, substrate is gelatinized soluble starch); Cytobacillus firmus [Savergave 2008]
- 23.5 µmol/min/mg (coupling activity, purified enzyme); Lysinibacillus sphaericus [Moriwaki 2009]
- 255 µmol/min/mg (beta-cyclization); Thermoanaerobacterium thermosulfurigenes, Geobacillus stearothermophilus [Kelly 2009]
- 265 µmol/min/mg (beta-cyclization by strain BC251 enzyme); Niallia circulans [Kelly 2009]
- 28 µmol/min/mg (beta-cyclization); Anaerobranca gottschalkii [Kelly 2009]
- 281 µmol/min/mg (ATCC 21783); Niallia circulans [Nakamura 1976]
- 308 µmol/min/mg; Anaerobranca gottschalkii [Thiemann 2004]
- 32.2 µmol/min/mg (beta-cyclization, wild-type enzyme); Paenibacillus macerans [Li 2009a]
- 32.26 µmol/min/mg (commercial preparation); Thermoanaerobacter sp. [Amud 2008]
- 332 µmol/min/mg (mutant enzyme Y96M, cyclization activity); Cytobacillus firmus [Lee 2003]
- 342 µmol/min/mg (mutant enzyme DELTA154-160, cyclization activity); Cytobacillus firmus [Lee 2003]
- 347.9 µmol/min/mg (purified enzyme, substrate maltodextrin); Paenibacillus campinasensis [Alves-Prado 2007]
- 35.9 µmol/min/mg (beta-cyclodextrin-forming activity, recombinant mutant K47H); Paenibacillus macerans [Li 2009c]
- 37.4 µmol/min/mg (alpha-cyclodextrin, coupling); Paenibacillus macerans [Akimaru 1991]
- 4000 µmol/min/mg (purified enzyme); Paenibacillus pabuli [Jemli 2007]
- 45.9 µmol/min/mg (alpha-cyclodextrin-forming activity, recombinant mutant K47L); Paenibacillus macerans [Li 2009c]
- 450 µmol/min/mg (wild type enzyme, at pH 6.0 and 50°C); Geobacillus stearothermophilus [Tao 2020]
- 456 µmol/min/mg (mutant enzyme I641T, at pH 6.0 and 50°C); Geobacillus stearothermophilus [Tao 2020]
- 46.4 µmol/min/mg (alpha-cyclodextrin-forming activity, recombinant mutant K47S); Paenibacillus macerans [Li 2009c]
- 463 µmol/min/mg (mutant enzyme I631T, at pH 6.0 and 50°C); Geobacillus stearothermophilus [Tao 2020]
- 47.4 µmol/min/mg (alpha-cyclodextrin-forming activity, recombinant mutant K47T); Paenibacillus macerans [Li 2009c]
- 48 µmol/min/mg (pH 7.5, 55°C); Haloferax mediterranei [Bautista 2012]
- 487 µmol/min/mg (mutant enzyme K647E, at pH 6.0 and 50°C); Geobacillus stearothermophilus [Tao 2020]
- 5000 µmol/min/mg (purified recombinant enzyme); Paenibacillus pabuli [Jemli 2008]
- 51.4 µmol/min/mg (beta-cyclodextrin-forming activity, recombinant mutant K47T); Paenibacillus macerans [Li 2009c]
- 51.5 µmol/min/mg (beta-cyclodextrin-forming activity, recombinant mutant K47S); Paenibacillus macerans [Li 2009c]
- 52 µmol/min/mg (beta-cyclization by strain BC8 enzyme); Niallia circulans [Kelly 2009]
- 53.1 µmol/min/mg (beta-cyclodextrin-forming activity, recombinant mutant K47L); Paenibacillus macerans [Li 2009c]
- 57.7 µmol/min/mg (after 274fold purification, at pH 7.0 and 60°C); Alkalihalobacillus lehensis [Elbaz 2015]
- 60.39 µmol/min/mg (purified enzyme); Priestia megaterium [Pishtiyski 2008]
- 62.9 µmol/min/mg (alpha-cyclodextrin-forming activity, recombinant mutant K47H); Paenibacillus macerans [Li 2009c]
- 66.3 µmol/min/mg (pH 9.0, 55°C); Salipaludibacillus agaradhaerens [Ibrahim 2012]
- 6638 µmol/min/mg (pH 6.0, 60°C); Alkalihalobacillus pseudalcaliphilus [Atanasova 2011]
- 75.8 µmol/min/mg (cyclization activity, purified enzyme); Lysinibacillus sphaericus [Moriwaki 2009]
- 77.3 µmol/min/mg (alpha-cyclodextrin-forming activity, recombinant mutant K47R); Paenibacillus macerans [Li 2009c]
- 79.8 µmol/min/mg (maltodextrin, pH 8.0, 50°C); Cytobacillus firmus [Moriwaki 2007]
- 81.55 µmol/min/mg; Paenibacillus macerans [DePinto 1968]
- 85.1 µmol/min/mg (alpha-cyclodextrin-forming activity, recombinant wild-type enzyme); Paenibacillus macerans [Li 2009c]
- 877.9 µmol/min/mg (strain Al-6); Bacillus sp. (in: Bacteria) [Fujita 1990]
- 88 µmol/min/mg (E 192, dextrinizing-like activity); Niallia circulans [Bovetto 1992a]
- 883 µmol/min/mg (starch, cyclodextrin synthesis); Weizmannia coagulans [Akimaru 1991]
- 89.7 µmol/min/mg (purified recombinant enzyme); Paenibacillus sp. [Charoensakdi 2007]
- 9.7 µmol/min/mg (purified native enzyme); Paenibacillus sp. [Charoensakdi 2007]
- 90 µmol/min/mg; Niallia circulans [Rosso 2005]
- 90.3 µmol/min/mg (hydrolyzed cassava starch, pH 8.0, 50°C); Cytobacillus firmus [Moriwaki 2007]
- 90.9 µmol/min/mg (hydrolyzed potato starch, pH 8.0, 50°C); Cytobacillus firmus [Moriwaki 2007]
- 904 µmol/min/mg; Weizmannia coagulans [Akimaru 1991]
- 92.3 µmol/min/mg (pH 8.0, 60°C); Alkalihalobacillus pseudalcaliphilus [Kitayska 2011]
- 94 µmol/min/mg (beta-cyclization, commercial preparation); Bacillus sp. (in: Bacteria) [Kelly 2009]
- 97.1 µmol/min/mg (hydrolyzed corn starch, pH 8.0, 50°C); Cytobacillus firmus [Moriwaki 2007]

Function:
- physiological function (it is an important hydrolytic enzyme that carries out reversible intermolecular as well as intramolecular transglycosylation and performs cyclization, coupling and disproportionation of maltooligosaccharides); Cytobacillus firmus [Savergave 2008]
- physiological function (the enzyme is responsible for cyclodextrin formation. Cyclodextrins are cyclic, nonreducing oligo-glucopyranose molecules linked via alpha(1,4)-glycosidic bonds mainly consisting of six, seven, or eight glucose residue, alpha-, beta-, or gamma-cyclodextrin, respectively); Paenibacillus macerans [Li 2009c]

Expression:
- up-regulated (the signal peptide DacD enables a 7.3fold increase of activity in the extracellular fraction after induction for 24 h compared to the native enzyme); Bacillus sp. G-825-6 [Sonnendecker 2017]
- up-regulated (when the enzyme expression is induced at 25°C for 32 h, and then the temperature is shifted to 30°C, the extracellular enzyme activity at 90 h is 45% higher than that observed when induction is performed at a constant temperature of 25°C); Paenibacillus macerans [Li 2017a]

Localisation:
- no alpha-CGTase activity in the soluble cytoplasmic fraction, very low activity in the periplasmic fraction; Paenibacillus macerans [Li 2010a]
- the enzyme sequence contains a signal peptide of 34 residues; Paenibacillus pabuli [Jemli 2008]
- cytosol; Escherichia coli [Jeang 2005]
- extracellular; Paenibacillus macerans, Klebsiella oxytoca, Niallia circulans, Paenibacillus campinasensis, Streptococcus pyogenes, Xanthomonas campestris, Cytobacillus firmus, Thermoanaerobacter sp., Bacillus licheniformis, Geobacillus stearothermophilus, Thermoanaerobacterium thermosulfurigenes, Thermococcus kodakarensis, Thermococcus sp., Xanthomonas axonopodis, Salipaludibacillus agaradhaerens, Evansella clarkii, Bacillus ohbensis, Bacillus sp. (in: Bacteria), Brevibacillus brevis, Nostoc sp., Bacillus subtilis, Priestia megaterium, Lysinibacillus sphaericus [Bender 1977, Stavn 1979, Bovetto 1992a, Tonkova 1998, Alves-Prado 2006, Qi 2005, Szerman 2007, Arya 2006, Jeang 2005, Alves-Prado 2007, Pishtiyski 2008, Jung 2007, Go 2007, Li 2010a, Savergave 2008, Moriwaki 2009, Lo 2009]
- extracellular (secretion by the Tat pathway); Haloferax mediterranei [Bautista 2012]
- extracellular (strain E 192); Niallia circulans [Bovetto 1992a]
- intracellular; Paenibacillus macerans [DePinto 1968, Tonkova 1998]
- periplasm; Escherichia coli [Jeang 2005]

Source tissue:
- conditions used to produce cyclodextrins with cyclodextrin glycosyltransferase from Bacillus circulans DF 9R are optimized using experimental designs. The optimum conditions for cyclodextrin production are: 5% (w/v) cassava starch, 15 U of enzyme per gram of substrate, reaction temperature of 56°C and pH 6.4. After 4 h, the proportion of starch converted to cyclodextrin reaches 66% (w/w) and the weight ratio of alpha-cyclodextrin:beta-cyclodextrin:gamma-cyclodextrin is 1.00:0.70:0.16; Niallia circulans [Szerman 2007]
- optimal growth conditions for wild-type strain T16 and transfected strain pT16, overview; Paenibacillus sp. [Charoensakdi 2007]
- optimal growth temperature of strains 20RF, 8SB and 24WE is 38-40°C; Bacillus sp. (in: Bacteria) [Atanasova 2008]
- optimization of carbon and nitrogen concentration in the feed medium using central composite design in order to enhance the production of CGTase from Bacillus sp. TS1-1 by fed batch fermentation; Bacillus sp. (in: Bacteria) [Zain 2007]
- commercial preparation; Thermoanaerobacter sp., Klebsiella pneumoniae, Bacillus sp. (in: Bacteria), Paenibacillus macerans, Cytobacillus firmus [Amud 2008, Kelly 2009, Svensson 2009, Jaitak 2009, Fiedorowicz 2009]
- culture medium; Bacillus subtilis, Escherichia coli, Paenibacillus macerans [Jeang 2005]
- culture medium (production of CGTase is examined in submerged and solid-state fermentations. CGTase activity is highest in submerged fermentations with the greatest production observed at 48-72 h); Paenibacillus campinasensis [Alves-Prado 2006]
- pancreas; Sus scrofa [DePinto 1968]
- saliva; Homo sapiens [DePinto 1968]

References:
[DePinto 1968] DePinto, J.A.; Campbell, L.L. Purification and properties of the amylase of Bacillus macerans (1968), Biochemistry, 7, 114-120.
[Kitahata 1974] Kitahata, S.; Tsuyama, N.; Okada, S. Purification and some properties of cyclodextrin glycosyltransferase from a strain of Bacillus species (1974), Agric. Biol. Chem., 38, 387-393.
[Nakamura 1976] Nakamura, N.; Horikoshi, K. Purification and properties of neutral-cyclodextrin glycosyl-transferase of an alkalophilic Bacillus sp. (1976), Agric. Biol. Chem., 40, 1785-1791.
[Bender 1977] Bender, H. Cyclodextrin glucanotransferase from Klebsiella pneumoniae. 1. Formation, purification and properties of the enzyme from Klebsiella pneumoniae M 5 al (1977), Arch. Microbiol., 111, 271-282.
[Stavn 1979] Stavn, A.; Granum, P.E. Purification and physiocochemical properties of an extra-cellular cycloamylose (cyclodextrin) glucanotransferase from Bacillus macerans (1979), Carbohydr. Res., 75, 243-250.
[Ivony 1983] Ivony, K.; Szajani, B.; Seres, G. Immobilization of starch-degrading enzymes. I. A comparative study on soluble and immobilized cyclodextrin glycosyltransferase (1983), J. Appl. Biochem., 5, 158-164.
[Nomoto 1986] Nomoto, M.; Chen, C.C.; Sheu, D.C. Purification and characterization of cyclodextrin glucanotransferase from an alkalophilic bacterium of Taiwan (1986), Agric. Biol. Chem., 50, 2701-2707.
[Maekelae 1988] Maekelae, M.; Mattsson, P.; Schinina, M.E.; Korpela, T. Purification and properties of cyclomaltodextrin glucanotransferase from an alkalophilic Bacillus (1988), Biotechnol. Appl. Biochem., 10, 414-427.
[Pongsawasdi 1988] Pongsawasdi, P.; Yagisawa, M. Purification and properties of cyclomaltodextrin glucanotransferase from Bacillus circulans (1988), Agric. Biol. Chem., 52, 1099-1103.
[Fujita 1990] Fujita, Y.; Tsubouchi, H.; Inagi, Y.; Tomita, K.; Ozaki, A.; Nakanishi, K. Purification and properties of cyclodextrin glycosyltransferase from Bacillus sp. AL-6 (1990), J. Ferment. Bioeng., 70, 150-154.
[Akimaru 1991] Akimaru, K.; Yagi, T.; Yamamoto, S. Purification and properties of Bacillus coagulans cyclomaltodextrin glucanotransferase (1991), J. Ferment. Bioeng., 71, 322-328.
[Bovetto 1992a] Bovetto, L.J.; Backer, D.P.; Villette, J.R.; Sicard, P.J.; Bouquelet, S.J.L. Cyclomaltodextrin glucanotransferase from Bacillus circulans E 192. I. Purification and characterization of the enzyme (1992), Biotechnol. Appl. Biochem., 15, 48-58.
[Tomita 1993] Tomita, K.; Kaneda, M.; Kawamura, K.; Nakanishi, K. Purification and properties of a cyclodextrin glucanotransferase from Bacillus autolyticus 11149 and selective formation of beta-cyclodextrin (1993), J. Ferment. Bioeng., 75, 89-92.
[Nakamura 1994] Nakamura, A.; Haga, K.; Yamane, K. Four aromatic residues in the active center of cyclodextrin glucanotransferase from alkalophilic Bacillus sp. 1011: effects of replacements on substrate binding and cyclization characteristics (1994), Biochemistry, 33, 9929-9936.
[Ferrarotti 1996] Ferrarotti, S.A.; Rosso, A.M.; Marechal, M.A.; Krymkiewicz, N.; Marechal, L.R. Isolation of two strains (S-R type) of Bacillus circulans and purification of a cyclomaltodextrin-glucanotransferase (1996), Cell. Mol. Biol., 42, 653-657.
[Tonkova 1998] Tonkova, A. Bacterial cyclodextrin glucanotransferase (1998), Enzyme Microb. Technol., 22, 678-686.
[Tachibana 1999] Tachibana, Y.; Kuramura, A.; Shirasaka, N.; Suzuki, Y.; Yamamoto, T.; Fujiwara, S.; Takagi, M.; Imanaka, T. Purification and characterization of an extremely thermostable cyclomaltodextrin glucanotransferase from a newly isolated hyperthermophilic archaeon, a Thermococcus sp (1999), Appl. Environ. Microbiol., 65, 1991-1997.
[Doukyu 2003] Doukyu, N.; Kuwahara, H.; Aono, R. Isolation of Paenibacillus illinoisensis that produces cyclodextrin glucanotransferase resistant to organic solvents (2003), Biosci. Biotechnol. Biochem., 67, 334-340.
[Thiemann 2004] Thiemann, V.; Donges, C.; Prowe, S.G.; Sterner, R.; Antranikian, G. Characterisation of a thermoalkali-stable cyclodextrin glycosyltransferase from the anaerobic thermoalkaliphilic bacterium Anaerobranca gottschalkii (2004), Arch. Microbiol., 182, 226-235.
[Rosso 2005] Rosso, A.; Ferrarotti, S.; Miranda, M.V.; Krymkiewicz, N.; Nudel, B.C.; Cascone, O. Rapid affinity purification processes for cyclodextrin glycosyltransferase from Bacillus circulans (2005), Biotechnol. Lett., 27, 1171-1175.
[Lee 2003] Lee, K.W.; Shin, H.D.; Lee, Y.H. Catalytic function and affinity purification of site-directed mutant beta-cyclodextrin glucanotransferase from alkalophilic Bacillus firmus var. alkalophilus (2003), J. Mol. Catal. B, 26, 157-165.
[Alves-Prado 2006] Alves-Prado, H.F.; Gomes, E.; Da Silva, R. Evaluation of solid and submerged fermentations for the production of cyclodextrin glycosyltransferase by Paenibacillus campinasensis H69-3 and characterization of crude enzyme (2006), Appl. Biochem. Biotechnol., 129-132, 234-246.
[Qi 2005] Qi, Q.; Zimmermann, W. Cyclodextrin glucanotransferase: from gene to applications (2005), Appl. Microbiol. Biotechnol., 66, 475-485.
[Zain 2007] Zain, W.S.; Illias, R.M.; Salleh, M.M.; Hassan, O.; Rahman, R.A.; Hamid, A.A. Production of cyclodextrin glucanotransferase from alkalophilic Bacillus sp. TS1-1: Optimization of carbon and nitrogen concentration in the feed medium using central composite design (2007), Biochem. Eng. J., 33, 26-33.
[Szerman 2007] Szerman, N.; Schroh, I.; Rossi, A.L.; Rosso, A.M.; Krymkiewicz, N.; Ferrarotti, S.A. Cyclodextrin production by cyclodextrin glycosyltransferase from Bacillus circulans DF 9R (2007), Biores. Technol., 98, 2886-2891.
[Arya 2006] Arya, S.K.; Srivastava, S.K. Kinetics of immobilized cyclodextrin gluconotransferase produced by Bacillus macerans ATCC 8244 (2006), Enzyme Microb. Technol., 39, 507-510.
[Jeang 2005] Jeang, C.L.; Lin, D.G.; Hsieh, S.H. Characterization of cyclodextrin glycosyltransferase of the same gene expressed from Bacillus macerans, Bacillus subtilis, and Escherichia coli (2005), J. Agric. Food Chem., 53, 6301-6304.
[Alves-Prado 2007] Alves-Prado, H.F.; Gomes, E.; da Silva, R. Purification and characterization of a cyclomaltodextrin glucanotransferase from Paenibacillus campinasensis strain H69-3 (2007), Appl. Biochem. Biotechnol., 137-140, 41-55.
[Pishtiyski 2008] Pishtiyski, I.; Popova, V.; Zhekova, B. Characterization of cyclodextrin glucanotransferase produced by Bacillus megaterium (2008), Appl. Biochem. Biotechnol., 144, 263-272.
[Amud 2008] Amud, A.E.; da Silva, G.R.; Tardioli, P.W.; Soares, C.M.; Moraes, F.F.; Zanin, G.M. Methods and supports for immobilization and stabilization of cyclomaltodextrin glucanotransferase from Thermoanaerobacter (2008), Appl. Biochem. Biotechnol., 146, 189-201.
[Atanasova 2008] Atanasova, N.; Petrova, P.; Ivanova, V.; Yankov, D.; Vassileva, A.; Tonkova, A. Isolation of novel alkaliphilic Bacillus strains for cyclodextrin glucanotransferase production (2008), Appl. Biochem. Biotechnol., 149, 155-167.
[Jemli 2007] Jemli, S.; Ben Messaoud, E.; Ayadi-Zouari, D.; Naili, B.; Khemakhem, B.; Bejar, S. A beta-cyclodextrin glycosyltransferase from a newly isolated Paenibacillus pabuli US132 strain: purification, properties and potential use in bread-making (2007), Biochem. Eng. J., 34, 44-50.
[Kelly 2008a] Kelly, R.M.; Leemhuis, H.; Rozeboom, H.J.; van Oosterwijk, N.; Dijkstra, B.W.; Dijkhuizen, L. Elimination of competing hydrolysis and coupling side reactions of a cyclodextrin glucanotransferase by directed evolution (2008), Biochem. J., 413, 517-525.
[Jung 2007] Jung, S.; Kim, T.; Lee, K.; Lee, Y. Catalytic properties of beta -cyclodextrin glucanotransferase from alkalophilic Bacillus sp. BL-12 and intermolecular transglycosylation of stevioside (2007), Biotechnol. Bioprocess Eng., 12, 207-212.
[Charoensakdi 2007] Charoensakdi, R.; Murakami, S.; Aoki, K.; Rimphanitchayakit, V.; Limpaseni, T. Cloning and expression of cyclodextrin glycosyltransferase gene from Paenibacillus sp. T16 isolated from hot spring soil in northern Thailand (2007), J. Biochem. Mol. Biol., 40, 333-340.
[Kelly 2008b] Kelly, R.M.; Leemhuis, H.; Gaetjen, L.; Dijkhuizen, L. Evolution toward small molecule inhibitor resistance affects native enzyme function and stability, generating acarbose-insensitive cyclodextrin glucanotransferase variants (2008), J. Biol. Chem., 283, 10727-10734.
[Jemli 2008] Jemli, S.; Ben Messaoud, E.; Ben Mabrouk, S.; Bejar, S. The cyclodextrin glycosyltransferase of Paenibacillus pabuli US132 strain: molecular characterization and overproduction of the recombinant enzyme (2008), J. Biomed. Biotechnol., 2008, 692573.
[Go 2007] Go, Y.H.; Kim, T.K.; Lee, K.W.; Lee, Y.H. Functional characteristics of cyclodextrin glucanotransferase from alkalophilic Bacillus sp. BL-31 highly specific for intermolecular transglycosylation of bioflavonoids (2007), J. Microbiol. Biotechnol., 17, 1550-1553.
[Moriwaki 2007] Moriwaki, C.; Costa, G.L.; Pazzetto, R.; Zanin, G.M.; Moraes, F.F.; Portilho, M.; Matioli, G. Production and characterization of a new cyclodextrin glycosyltransferase from Bacillus firmus isolated from Brazilian soil (2007), Process Biochem., 42, 1384-1390.
[Li 2009a] Li, Z.; Zhang, J.; Wang, M.; Gu, Z.; Du, G.; Li, J.; Wu, J.; Chen, J. Mutations at subsite -3 in cyclodextrin glycosyltransferase from Paenibacillus macerans enhancing alpha-cyclodextrin specificity (2009), Appl. Microbiol. Biotechnol., 83, 483-490.
[Kelly 2009] Kelly, R.M.; Dijkhuizen, L.; Leemhuis, H. The evolution of cyclodextrin glucanotransferase product specificity (2009), Appl. Microbiol. Biotechnol., 84, 119-133.
[Li 2010a] Li, Z.; Gu, Z.; Wang, M.; Du, G.; Wu, J.; Chen, J. Delayed supplementation of glycine enhances extracellular secretion of the recombinant alpha-cyclodextrin glycosyltransferase in Escherichia coli (2010), Appl. Microbiol. Biotechnol., 85, 553-561.
[Savergave 2008] Savergave, L.; Dhule, S.; Jogdand, V.; Nene, S.; Gadre, R. Production and single step purification of cyclodextrin glycosyltransferase from alkalophilic Bacillus firmus by ion exchange chromatography (2008), Biochem. Eng. J., 39, 510-515.
[Moriwaki 2009] Moriwaki, C.; Ferreira, L.; Rodella, J.; Matioli, G. A novel cyclodextrin glycosyltransferase from Bacillus sphaericus strain 41: production, characterization and catalytic properties (2009), Biochem. Eng. J., 48, 124-131.
[Svensson 2009] Svensson, D.; Ulvenlund, S.; Adlercreutz, P. Efficient synthesis of a long carbohydrate chain alkyl glycoside catalyzed by cyclodextrin glycosyltransferase (CGTase) (2009), Biotechnol. Bioeng., 104, 854-861.
[Jaitak 2009] Jaitak, V.; Kaul, V.K.; Bandna, V.K.; Kumar, N.; Singh, B.; Savergave, L.S.; Jogdand, V.V.; Nene, S. Simple and efficient enzymatic transglycosylation of stevioside by beta-cyclodextrin glucanotransferase from Bacillus firmus (2009), Biotechnol. Lett., 31, 1415-1420.
[Kuo 2009] Kuo, C.C.; Lin, C.A.; Chen, J.Y.; Lin, M.T.; Duan, K.J. Production of cyclodextrin glucanotransferase from an alkalophilic Bacillus sp. by pH-stat fed-batch fermentation (2009), Biotechnol. Lett., 31, 1723-1727.
[Fiedorowicz 2009] Fiedorowicz, M.; Khachatryan, G.; Konieczna-Molenda, A.; Tomasik, P. Formation of cyclodextrins with cyclodextrin glucosyltransferase stimulated with polarized light (2009), Biotechnol. Prog., 25, 147-150.
[Lo 2009] Lo, P.; Tan, C.; Hassan, O.; Ahmad, A.; Mahadi, N.; Illias, R. Improvement of excretory overexpression for Bacillus sp. G1 cyclodextrin glucanotransferase (CGTase) in recombinant Escherichia coli through medium optimization (2009), Biotechnology, 8, 184-193.
[Gaston 2009] Gaston, J.; Szerman, N.; Costa, H.; Krymkiewicz, N.; Ferrarotti, S. Cyclodextrin glycosyltransferase from Bacillus circulans DF 9R: activity and kinetic studies (2009), Enzyme Microb. Technol., 45, 36-41.
[Li 2009c] Li, Z.F.; Zhang, J.Y.; Sun, Q.; Wang, M.; Gu, Z.B.; Du, G.C.; Wu, J.; Chen, J. Mutations of lysine 47 in cyclodextrin glycosyltransferase from Paenibacillus macerans enhance beta-cyclodextrin specificity (2009), J. Agric. Food Chem., 57, 8386-8391.
[Kitayska 2011] Kitayska, T.; Petrova, P.; Ivanova, V.; Tonkova, A.I. Purification and properties of a new thermostable cyclodextrin glucanotransferase from Bacillus pseudalcaliphilus 8SB (2011), Appl. Biochem. Biotechnol., 165, 1285-1295.
[Bautista 2012] Bautista, V.; Esclapez, J.; Perez-Pomares, F.; Martinez-Espinosa, R.M.; Camacho, M.; Bonete, M.J. Cyclodextrin glycosyltransferase: a key enzyme in the assimilation of starch by the halophilic archaeon Haloferax mediterranei (2012), Extremophiles, 16, 147-159.
[Ibrahim 2012] Ibrahim, A.S.; Al-Salamah, A.A.; El-Tayeb, M.A.; El-Badawi, Y.B.; Antranikian, G. A novel cyclodextrin glycosyltransferase from alkaliphilic Amphibacillus sp. NPST-10: purification and properties (2012), Int. J. Mol. Sci., 13, 10505-10522.
[Goh 2012a] Goh, P.H.; Illias, R.M.; Goh, K.M. Rational mutagenesis of cyclodextrin glucanotransferase at the calcium binding regions for enhancement of thermostability (2012), Int. J. Mol. Sci., 13, 5307-5323.
[Kaulpiboon 2010b] Kaulpiboon, J.; Prasong, W.; Rimphanitchayakit, V.; Murakami, S.; Aoki, K.; Pongsawasdi, P. Expression and characterization of a fusion protein-containing cyclodextrin glycosyltransferase from Paenibacillus sp. A11 (2010), J. Basic Microbiol., 50, 427-435.
[Atanasova 2011] Atanasova, N.; Kitayska, T.; Bojadjieva, I.; Yankov, D.; Tonkova, A. A novel cyclodextrin glucanotransferase from alkaliphilic Bacillus pseudalcaliphilus 20RF: purification and properties (2011), Process Biochem., 46, 116-122.
[Elbaz 2015] Elbaz, A.F.; Sobhi, A.; ElMekawy, A. Purification and characterization of cyclodextrin beta-glucanotransferase from novel alkalophilic bacilli (2015), Bioprocess Biosyst. Eng., 38, 767-776.
[Li 2016a] Li, Z.; Huang, M.; Gu, Z.; Holler, T.P.; Cheng, L.; Hong, Y.; Li, C. Asp577 mutations enhance the catalytic efficiency of cyclodextrin glycosyltransferase from Bacillus circulans (2016), Int. J. Biol. Macromol., 83, 111-116.
[Wang 2017] Wang, H.; Zhou, W.; Li, H.; Rie, B.; Piao, C. Improved activity of beta-cyclodextrin glycosyltransferase from Bacillus sp. N-227 via mutagenesis of the conserved residues (2017), 3 Biotech, 7, 149 .
[Li 2017a] Li, Y.; Liu, J.; Wang, Y.; Liu, B.; Xie, X.; Jia, R.; Li, C.; Li, Z. A two-stage temperature control strategy enhances extracellular secretion of recombinant alpha-cyclodextrin glucosyltransferase in Escherichia coli (2017), AMB Express, 7, 165 .
[Tao 2020] Tao, X.; Su, L.; Wang, L.; Chen, X.; Wu, J. Improved production of cyclodextrin glycosyltransferase from Bacillus stearothermophilus NO2 in Escherichia coli via directed evolution (2020), Appl. Microbiol. Biotechnol., 104, 173-185 .
[Chen 2018] Chen, S.; Li, Z.; Gu, Z.; Hong, Y.; Cheng, L.; Holler, T.P.; Li, C. Leu600 mutations decrease product inhibition of the beta-cyclodextrin glycosyltransferase from Bacillus circulans STB01 (2018), Int. J. Biol. Macromol., 115, 1194-1201 .
[Li 2016b] Li, Z.; Huang, M.; Gu, Z.; Holler, T.; Cheng, L.; Hong, Y.; Li, C. Asp577 mutations enhance the catalytic efficiency of cyclodextrin glycosyltransferase from Bacillus circulans (2016), Int. J. Biol. Macromol., 83, 111-116 .
[Li 2016c] Li, C.; Xu, Q.; Gu, Z.; Chen, S.; Wu, J.; Hong, Y.; Cheng, L.; Li, Z. Cyclodextrin glycosyltransferase variants experience different modes of product inhibition (2016), J. Mol. Catal. B, 133, 203-210 .
[Sonnendecker 2017] Sonnendecker, C.; Wei, R.; Kurze, E.; Wang, J.; Oeser, T.; Zimmermann, W. Efficient extracellular recombinant production and purification of a Bacillus cyclodextrin glucanotransferase in Escherichia coli (2017), Microb. Cell Fact., 16, 87 .